Relations of Homo sapiens NOTCH3 in INOH, through Pathway Commons
These relations were computed from reaction records, so a cited paper may support only one of the underlying steps. Where INOH names a whole class, such as kinases, every member is listed, tested or not.

NOTCH3 has its state changed by FBXW7 [PMID 9389650, 11585921, 11818085, 12651094, 14986688, 15288257]; FURIN [PMID 9244302, 9653148, 9727485, 10075724, 10221902, 10669757 and 6 more]; ITCH [PMID 10353900, 10940313, 11818085, 12651094, 14986688]; LFNG [PMID 9187150, 9207795, 10734111, 10935626, 10935637, 12464310 and 3 more]; MFNG [PMID 9187150, 9207795, 10935626, 10935637, 12464310, 14986688 and 1 more]; PSEN1 [PMID 11518718, 12651094, 14973298, 14986688, 15288257, 19640841 and 1 more]; PSEN2 [PMID 11518718, 12651094, 14973298, 14986688, 15288257, 19640841 and 1 more]; RFNG [PMID 9187150, 9207795, 10935626, 10935637, 12464310, 14986688 and 1 more].
NOTCH3 has its transport controlled by PSEN1 [PMID 12651094, 14973298, 14986688, 15288257, 19640841, 24842903]; PSEN2 [PMID 12651094, 14973298, 14986688, 15288257, 19640841, 24842903].
NOTCH3 is in a complex with DTX1; DTX2; DTX3; NUMB.